Pathway: UMP biosynthesis via de novo pathway
Organism: Natronomonas pharaonis (strain ATCC 35678 / DSM 2160 / CIP 103997 / JCM 8858 / NBRC 14720 / NCIMB 2260 / Gabara) (Halobacterium pharaonis)

Class: Pyrimidine metabolism

Sub-pathway: (S)-dihydroorotate from bicarbonate
Step 2 of 3: Aspartate carbamoyltransferase catalytic subunit, gene pyrB (NP_3518A), UniProt Q3IPU8, EC 2.1.3.2
  carbamoyl phosphate + L-aspartate = N-carbamoyl-L-aspartate + phosphate + H(+) [RHEA:20013]
  Evidence for the pathway: by sequence model

Sub-pathway: orotate from (S)-dihydroorotate (quinone route)
Step 1 of 1: Dihydroorotate dehydrogenase (quinone), gene pyrD (NP_0428A), UniProt Q3IU78, EC 1.3.5.2
  (S)-dihydroorotate + a quinone = orotate + a quinol [RHEA:30187]
  Cofactors: FMN
  Location: Cell membrane; Peripheral membrane protein
  Function: Catalyzes the conversion of dihydroorotate to orotate with quinone as electron acceptor.
  Evidence for the pathway: by sequence model

Sub-pathway: UMP from orotate
Step 1 of 2: Orotate phosphoribosyltransferase, gene pyrE (NP_1256A), UniProt Q3IT15, EC 2.4.2.10
  orotidine 5'-phosphate + diphosphate = orotate + 5-phospho-alpha-D-ribose 1-diphosphate [RHEA:10380]
  Cofactors: Mg(2+)
  Evidence for the pathway: by sequence model
Step 2 of 2: Orotidine 5'-phosphate decarboxylase, gene pyrF (NP_1734A), UniProt Q3ISC9, EC 4.1.1.23
  orotidine 5'-phosphate + H(+) = UMP + CO2 [RHEA:11596]
  Evidence for the pathway: by sequence model
